MNXR166572: reaction in the MetaNetX namespace

Reaction: nitrite (MNXM107) [side 1] + 3 a menaquinol (MNXM1088961) [side 2] = 3 a menaquinone (MNXM1088960) [side 2] + NH4(+) (MNXM729302) [side 1] + 2 H2O (WATER) [side 1]
Not balanced or not checked. Transport between compartments.
Compounds:
- nitrite (MNXM107; chebi:16301), NO2, charge -1, SMILES O=N[O-]
- a menaquinol (MNXM1088961; rheaP:9539)
- a menaquinone (MNXM1088960; rheaP:9537)
- NH4(+) (MNXM729302; chebi:28938), H4N, charge 1, SMILES [H][N+]([H])([H])[H]
- H2O (WATER; mnx:WATER), H2O, charge 0, SMILES [H]O[H]

The same reaction in each source database:
- Rhea 29159: 3 a menaquinol(in) + nitrite(out) + 2 H(+)(out) = 3 a menaquinone(in) + NH4(+)(out) + 2 H2O(out)
